NtrC regulon
Acinetobacter sp. ADP1, RegPrecise 3

Biological process: Nitrogen assimilation
Effector: Phosphorylated NtrB, signal histidine kinase
Regulator family: Fis
Regulator locus tag: ACIAD1368
Regulog: NtrC - Moraxellaceae
Regulator type: Transcription factor
Regulation mode: activator (repressor)
Size: 13 genes in 6 operons
Method: comparative genomics reconstruction; positions are relative to the first gene's start codon

Regulated operons:
- ntrB-ntrC. Site: TGCACCAAAATAATACT at -217 (score 4.1). Genes: ntrB (ACIAD1369): Nitrogen regulation protein ntrB (EC 2.7.3.-); ntrC (ACIAD1368): Nitrogen regulation protein NR(I).
- glnA. Sites: TGCACCAATATGATGCT at -239 (score 4.8); TGATTGAATATGGTGCA at -188 (score 4.6). Genes: glnA (ACIAD2458): Glutamine synthetase type I (EC 6.3.1.2).
- gltB-gltD. Sites: AGCATTAATTTTGATCA at -432 (score 4.3); TGCACTATTTTGGTTCG at -403 (score 4.7). Genes: gltB (ACIAD3350): Glutamate synthase, large chain (EC 1.4.1.13); gltD (ACIAD3349): Glutamate synthase, small chain (EC 1.4.1.13).
- gdhA. Sites: TGATCAAAATAGATGCA at -230 (score 4.6); TGCATCATAATGAGTCA at -208 (score 4.7); TGCACAATATTGATTCA at -39 (score 5). Genes: gdhA (ACIAD1110): NADP-specific glutamate dehydrogenase (EC 1.4.1.4).
- rutR. Sites: TGAATCATTTTGCTGCA at -257 (score 4.8); TGATTCAATAATGTGCA at -224 (score 4.6). Genes: rutR (ACIAD0026): Pyrimidine catabolism transcriptional regulator RutR, TetR family.
- rutA-rutB-rutC-rutF-rutG-rutE2. Sites: TGCACATTATTGAATCA at -245 (score 4.6); TGCAGCAAAATGATTCA at -212 (score 4.8). Genes: rutA (ACIAD0027): Pyrimidine oxygenase; rutB (ACIAD0028): Peroxyureidoacrylate / ureidoacrylate amido hydrolase; rutC (ACIAD0029): Aminoacrylate peracid reductase; rutF (ACIAD0030): Flavin reductase; rutG (ACIAD0031): Uracil permease; rutE2 (ACIAD0032): 3-hydroxy propionic acid dehydrogenase.
